Thymidine
Sus scrofa, Comparative Toxicogenomics Database, MeSH D013936

Effects on cell and tissue processes:
- Thymidine results in increased apoptotic process, in Aorta, Endothelial Cells (PMID 12766480)
- [Bungarotoxins affects metabolic process] which results in increased abundance of Thymidine, in Serum (PMID 34343594)
